# Glycerate Kinase (Solyc01g111630.2, UniProt K4BMJ2)

Organism: not recorded

## Reactions catalysed
Glyceric acid + Adenosine triphosphate => 3-Phosphoglyceric acid + Adenosine diphosphate + 2 Hydrogen Ion